Sprn (MGI:MGI:3582583)
Organism: Mus musculus
Type: Gene Ontology causal activity model

Annotated activities:
- Sprn acts causally upstream of or within protein import into nucleus [mutant phenotype: PMID 23360978]
- Sprn has nucleic acid binding [direct assay: PMID 23360978]
Other statements:
- Sprn (located in cytosol) [direct assay: PMID 23360978]
- Sprn (located in membrane) [direct assay: PMID 22619325]
- Sprn (located in nucleolus) [direct assay: PMID 23360978]
- Sprn (located in nucleus) [direct assay: PMID 23360978]
- Sprn (located in plasma membrane) [direct assay: PMID 23360978]
- Sprn (located in vesicle) [direct assay: PMID 23360978]